EC 3.5.1.87: N-carbamoyl-L-amino-acid hydrolase (BRENDA) (part 2 of 3)
Reaction: an N-carbamoyl-L-2-amino acid (a 2-ureido carboxylate) + H2O = an L-2-amino acid + NH3 + CO2

KM:
- 0.2 mM for N-carbamoyl-L-methionine (SmLcar mutant E132D); Sinorhizobium meliloti [Martinez-Rodriguez 2006]
- 0.2 mM for N-carbamoyl-L-methionine (SmLcar mutant E132Q); Sinorhizobium meliloti [Martinez-Rodriguez 2006]
- 0.31 mM for N-carbamoyl-L-isoleucine; Achromobacter xylosoxidans [Ogawa 1995]
- 0.4 mM for N-carbamoyl-L-valine; Achromobacter xylosoxidans [Ogawa 1995]
- 0.6 mM for N-carbamoyl-L-methionine (SmLcar mutant E132H); Sinorhizobium meliloti [Martinez-Rodriguez 2006]
- 0.65 mM for N-carbamoyl-L-tryptophan (determined at 40°C for 20 min at pH 8.0 after preincubation with 2 mM Ni2+); Sinorhizobium meliloti [Martinez-Rodriguez 2005]
- 0.69 mM for N-carbamoyl-L-methionine (determined at 40°C for 20 min at pH 8.0 after preincubation with 2 mM Ni2+); Sinorhizobium meliloti [Martinez-Rodriguez 2005]
- 0.7 mM for N-carbamoyl-L-methionine (SmLcar wild type); Sinorhizobium meliloti [Martinez-Rodriguez 2006]
- 0.85 mM for N-carbamoyl-DL-2-aminohexanoic acid; Achromobacter xylosoxidans [Ogawa 1995]
- 0.86 mM for N-carbamoyl-L-leucine; Achromobacter xylosoxidans [Ogawa 1995]
- 0.92 mM for N-carbamoyl-L-phenylalanine; Achromobacter xylosoxidans [Ogawa 1995]
- 0.94 mM for N-carbamoyl-L-alanine (determined at 40°C for 20 min at pH 8.0 after preincubation with 2 mM Ni2+); Sinorhizobium meliloti [Martinez-Rodriguez 2005]
- 1 mM for N-carbamoyl-L-methionine (SmLcar mutant H230A); Sinorhizobium meliloti [Martinez-Rodriguez 2006]
- 1.5 mM for N-carbamoyl-L-asparagine; Achromobacter xylosoxidans [Ogawa 1995]
- 10 mM for N-carbamoyl-DL-serine; Achromobacter xylosoxidans [Ogawa 1995]
- 116 mM for N-acetyl-L-tyrosine (pH 7.5, 65°C, preincubation with CoCl2); Geobacillus stearothermophilus [Pozo-Dengra 2010]
- 12.66 mM for N-acetyl-L-methionine (pH 7.5, 65°C, preincubation with CoCl2); Geobacillus stearothermophilus [Pozo-Dengra 2010]
- 12.9 mM for N-acetyl-L-phenylalanine (pH 7.5, 65°C, preincubation with CoCl2); Geobacillus stearothermophilus [Pozo-Dengra 2010]
- 12.9 mM for N-formyl-L-methionine (determined at 40°C for 20 min at pH 8.0 after preincubation with 2 mM Ni2+); Sinorhizobium meliloti [Martinez-Rodriguez 2005]
- 12.99 mM for N-carbamoyl-L-tyrosine (pH 7.5, 65°C, preincubation with CoCl2); Geobacillus stearothermophilus [Pozo-Dengra 2010]
- 13.5 mM for N-carbamoyl-L-methionine (pH 7.5, 40°C); Brevibacillus reuszeri [Nandanwar 2013a]
- 13.82 mM for N-formyl-L-phenylalanine (pH 7.5, 65°C, preincubation with CoCl2); Geobacillus stearothermophilus [Pozo-Dengra 2010]
- 13.92 mM for N-acetyl-L-valine (pH 7.5, 65°C, preincubation with CoCl2); Geobacillus stearothermophilus [Pozo-Dengra 2010]
- 16 mM for N-formyl-DL-alanine; Achromobacter xylosoxidans [Ogawa 1995]
- 17.8 mM for N-carbamoyl-L-methionine (pH 7.5, 40°C); Brevibacillus reuszeri [Nandanwar 2013b]
- 2.61 mM for N-carbamoyl-L-phenylalanine (determined at 40°C for 20 min at pH 8.0 after preincubation with 2 mM Ni2+); Sinorhizobium meliloti [Martinez-Rodriguez 2005]
- 2.8 mM for N-carbamoyl-L-methionine (SmLcar mutant N279A); Sinorhizobium meliloti [Martinez-Rodriguez 2006]
- 2.9 mM for N-carbamoyl-L-methionine (pH 7.5, 65°C, preincubation with CoCl2); Geobacillus stearothermophilus [Pozo-Dengra 2010]
- 23.78 mM for N-Formyl-L-tyrosine (pH 7.5, 65°C, preincubation with CoCl2); Geobacillus stearothermophilus [Pozo-Dengra 2010]
- 3 mM for N-carbamoyl-L-alanine; Achromobacter xylosoxidans [Ogawa 1995]
- 3.2 mM for N-carbamoyl-DL-methionine; Achromobacter xylosoxidans [Ogawa 1995]
- 3.29 mM for N-carbamoyl-L-valine (pH 7.5, 65°C, preincubation with CoCl2); Geobacillus stearothermophilus [Pozo-Dengra 2010]
- 34.47 mM for N-carbamoyl-L-valine (determined at 40°C for 20 min at pH 8.0 after preincubation with 2 mM Ni2+); Sinorhizobium meliloti [Martinez-Rodriguez 2005]
- 36.12 mM for N-acetyl-L-alanine (pH 7.5, 65°C, preincubation with CoCl2); Geobacillus stearothermophilus [Pozo-Dengra 2010]
- 4.19 mM for N-carbamoyl-L-alanine (pH 7.5, 65°C, preincubation with CoCl2); Geobacillus stearothermophilus [Pozo-Dengra 2010]
- 4.8 mM for N-carbamoyl-L-tyrosine (determined at 40°C for 20 min at pH 8.0 after preincubation with 2 mM Ni2+); Sinorhizobium meliloti [Martinez-Rodriguez 2005]
- 4.91 mM for N-carbamoyl-L-cysteine (determined at 40°C for 20 min at pH 8.0 after preincubation with 2 mM Ni2+); Sinorhizobium meliloti [Martinez-Rodriguez 2005]
- 5 mM for N-formyl-L-alanine (pH 7.5, 65°C, preincubation with CoCl2); Geobacillus stearothermophilus [Pozo-Dengra 2010]
- 5.5 mM for N-acetyl-L-methionine (determined at 40°C for 20 min at pH 8.0 after preincubation with 2 mM Ni2+); Sinorhizobium meliloti [Martinez-Rodriguez 2005]
- 5.82 mM for N-carbamoyl-L-phenylalanine (pH 7.5, 65°C, preincubation with CoCl2); Geobacillus stearothermophilus [Pozo-Dengra 2010]
- 51.23 mM for N-carbamoyl-L-glutamic acid (determined at 40°C for 20 min at pH 8.0 after preincubation with 2 mM Ni2+); Sinorhizobium meliloti [Martinez-Rodriguez 2005]
- 6.6 mM for N-Carbamoylglycine; Achromobacter xylosoxidans [Ogawa 1995]
- 6.75 mM for N-formyl-L-valine (pH 7.5, 65°C, preincubation with CoCl2); Geobacillus stearothermophilus [Pozo-Dengra 2010]
- 9.77 mM for N-formyl-L-methionine (pH 7.5, 65°C, preincubation with CoCl2); Geobacillus stearothermophilus [Pozo-Dengra 2010]

kcat:
- 0.01 s-1 for N-acetyl-L-phenylalanine (pH 7.5, 65°C, preincubation with CoCl2); Geobacillus stearothermophilus [Pozo-Dengra 2010]
- 0.08 s-1 for N-acetyl-L-tyrosine (pH 7.5, 65°C, preincubation with CoCl2); Geobacillus stearothermophilus [Pozo-Dengra 2010]
- 0.08 s-1 for N-acetyl-L-valine (pH 7.5, 65°C, preincubation with CoCl2); Geobacillus stearothermophilus [Pozo-Dengra 2010]
- 0.16 s-1 for N-carbamoyl-L-phenylalanine (pH 7.5, 65°C, preincubation with CoCl2); Geobacillus stearothermophilus [Pozo-Dengra 2010]
- 0.18 s-1 for N-carbamoyl-L-tyrosine (pH 7.5, 65°C, preincubation with CoCl2); Geobacillus stearothermophilus [Pozo-Dengra 2010]
- 0.84 s-1 for N-carbamoyl-L-valine (pH 7.5, 65°C, preincubation with CoCl2); Geobacillus stearothermophilus [Pozo-Dengra 2010]
- 0.9 s-1 for N-carbamoyl-L-methionine; Paenarthrobacter aurescens [Wilms 1999]
- 1.46 s-1 for N-Formyl-L-tyrosine (pH 7.5, 65°C, preincubation with CoCl2); Geobacillus stearothermophilus [Pozo-Dengra 2010]
- 12.12 s-1 for N-formyl-L-phenylalanine (pH 7.5, 65°C, preincubation with CoCl2); Geobacillus stearothermophilus [Pozo-Dengra 2010]
- 16.1 s-1 for N-carbamoyl-L-thienylalanine; Paenarthrobacter aurescens [Wilms 1999]
- 16.5 s-1 for N-carbamoyl-L-cysteine (pH 9.0, 50°C); Pseudomonas sp. ON4a [Martínez-Rodríguez 2010]
- 2.26 s-1 for N-acetyl-L-methionine (pH 7.5, 65°C, preincubation with CoCl2); Geobacillus stearothermophilus [Pozo-Dengra 2010]
- 27.26 s-1 for N-formyl-L-valine (pH 7.5, 65°C, preincubation with CoCl2); Geobacillus stearothermophilus [Pozo-Dengra 2010]
- 27.86 s-1 for N-acetyl-L-alanine (pH 7.5, 65°C, preincubation with CoCl2); Geobacillus stearothermophilus [Pozo-Dengra 2010]
- 293.5 s-1 for N-formyl-L-alanine (pH 7.5, 65°C, preincubation with CoCl2); Geobacillus stearothermophilus [Pozo-Dengra 2010]
- 3.54 s-1 for N-carbamoyl-L-methionine (pH 9.0, 50°C); Pseudomonas sp. ON4a [Martínez-Rodríguez 2010]
- 48.96 s-1 for N-carbamoyl-L-alanine (pH 7.5, 65°C, preincubation with CoCl2); Geobacillus stearothermophilus [Pozo-Dengra 2010]
- 5 s-1 for N-formyl-DL-tryptophan; Paenarthrobacter aurescens [Wilms 1999]
- 5.1 s-1 for N-carbamoyl-L-tryptophan; Paenarthrobacter aurescens [Wilms 1999]
- 5.32 s-1 for N-carbamoyl-L-methionine (pH 7.5, 65°C, preincubation with CoCl2); Geobacillus stearothermophilus [Pozo-Dengra 2010]
- 6.11 s-1 for N-carbamoyl-L-alanine (pH 9.0, 50°C); Pseudomonas sp. ON4a [Martínez-Rodríguez 2010]
- 6.5 s-1 for N-carbamoyl-L-tyrosine; Paenarthrobacter aurescens [Wilms 1999]
- 7.56 s-1 for N-Carbamoyl-glycine (pH 9.0, 50°C); Pseudomonas sp. ON4a [Martínez-Rodríguez 2010]
- 839.1 s-1 for N-formyl-L-methionine (pH 7.5, 65°C, preincubation with CoCl2); Geobacillus stearothermophilus [Pozo-Dengra 2010]

kcat/KM:
- 0.39 mM-1 s-1 for N-acetyl-L-phenylalanine (pH 7.5, 65°C, preincubation with CoCl2); Geobacillus stearothermophilus [Pozo-Dengra 2010]
- 0.69 mM-1 s-1 for N-acetyl-L-tyrosine (pH 7.5, 65°C, preincubation with CoCl2); Geobacillus stearothermophilus [Pozo-Dengra 2010]
- 1.89 mM-1 s-1 for N-Carbamoyl-glycine (pH 9.0, 50°C); Pseudomonas sp. ON4a [Martínez-Rodríguez 2010]
- 11680 mM-1 s-1 for N-carbamoyl-L-alanine (pH 7.5, 65°C, preincubation with CoCl2); Geobacillus stearothermophilus [Pozo-Dengra 2010]
- 13.86 mM-1 s-1 for N-carbamoyl-L-tyrosine (pH 7.5, 65°C, preincubation with CoCl2); Geobacillus stearothermophilus [Pozo-Dengra 2010]
- 178.5 mM-1 s-1 for N-acetyl-L-methionine (pH 7.5, 65°C, preincubation with CoCl2); Geobacillus stearothermophilus [Pozo-Dengra 2010]
- 1834 mM-1 s-1 for N-carbamoyl-L-methionine (pH 7.5, 65°C, preincubation with CoCl2); Geobacillus stearothermophilus [Pozo-Dengra 2010]
- 2.57 mM-1 s-1 for N-carbamoyl-L-alanine (pH 9.0, 50°C); Pseudomonas sp. ON4a [Martínez-Rodríguez 2010]
- 255.3 mM-1 s-1 for N-carbamoyl-L-valine (pH 7.5, 65°C, preincubation with CoCl2); Geobacillus stearothermophilus [Pozo-Dengra 2010]
- 27.49 mM-1 s-1 for N-carbamoyl-L-phenylalanine (pH 7.5, 65°C, preincubation with CoCl2); Geobacillus stearothermophilus [Pozo-Dengra 2010]
- 40.2 mM-1 s-1 for N-carbamoyl-L-cysteine (pH 9.0, 50°C); Pseudomonas sp. ON4a [Martínez-Rodríguez 2010]
- 4039 mM-1 s-1 for N-formyl-L-valine (pH 7.5, 65°C, preincubation with CoCl2); Geobacillus stearothermophilus [Pozo-Dengra 2010]
- 5.9 mM-1 s-1 for N-carbamoyl-L-methionine (pH 9.0, 50°C); Pseudomonas sp. ON4a [Martínez-Rodríguez 2010]
- 5.96 mM-1 s-1 for N-acetyl-L-valine (pH 7.5, 65°C, preincubation with CoCl2); Geobacillus stearothermophilus [Pozo-Dengra 2010]
- 58700 mM-1 s-1 for N-formyl-L-alanine (pH 7.5, 65°C, preincubation with CoCl2); Geobacillus stearothermophilus [Pozo-Dengra 2010]
- 61.4 mM-1 s-1 for N-Formyl-L-tyrosine (pH 7.5, 65°C, preincubation with CoCl2); Geobacillus stearothermophilus [Pozo-Dengra 2010]
- 771.3 mM-1 s-1 for N-acetyl-L-alanine (pH 7.5, 65°C, preincubation with CoCl2); Geobacillus stearothermophilus [Pozo-Dengra 2010]
- 85880 mM-1 s-1 for N-formyl-L-methionine (pH 7.5, 65°C, preincubation with CoCl2); Geobacillus stearothermophilus [Pozo-Dengra 2010]
- 877 mM-1 s-1 for N-formyl-L-phenylalanine (pH 7.5, 65°C, preincubation with CoCl2); Geobacillus stearothermophilus [Pozo-Dengra 2010]

Specific activity:
- 0.00000162 mol/ml, enzyme activity in cell extracts of wild-type cells; Agrobacterium tumefaciens [Hartley 2001]
- 0.00000778 mol/ml, enzyme activity in cell extracts of inducer-independent mutants induced with 2-thiouracil; Agrobacterium tumefaciens [Hartley 2001]
- 0.00000804 mol/ml, enzyme activity in cell extracts of inducer-independent mutant; Agrobacterium tumefaciens [Hartley 2001]
- 0.00001174 mol/ml, enzyme activity in cell extracts of wild-type cells induced with 2-thiouracil; Agrobacterium tumefaciens [Hartley 2001]
- overview of effect of metal ions and other chemical agents on the enzyme activity of 8-hydroxyquinoline-5-sulfonic acid (HQSA) treated enzyme and the HQSA pretreated enzyme; Geobacillus stearothermophilus [Pozo-Dengra 2010]
- the activity of the recombinant enzyme is lower than the wild-type strain MH602. The expressed proteins are mainly present in the insoluble fraction, indicating the formation of inclusion bodies; Siminovitchia fordii [Mei 2009]
- 0.66 µmol/min/mg (N-carbamoyl-L-methionine); Sinorhizobium meliloti [Martinez-Rodriguez 2005]
- 1.22 µmol/min/mg; Achromobacter xylosoxidans [Ogawa 1995]
- 111.3 µmol/min/mg (Ni2+, 333.96% relative activity of 8-hydroxyquinoline-5-sulfonic acid (HQSA) pretreated enzyme compared to activity of non 8-hydroxyquinoline-5-sulfonic acid (HQSA) treated enzyme without addition of any effectors, pH 7.5, 65°C); Geobacillus stearothermophilus [Pozo-Dengra 2010]
- 114 µmol/min/mg (Ni2+, 341.94% relative activity of non 8-hydroxyquinoline-5-sulfonic acid (HQSA) treated enzyme compared to activity without addition of any effectors, pH 7.5, 65°C); Geobacillus stearothermophilus [Pozo-Dengra 2010]
- 145 µmol/min/mg (purified enzyme, pH 7.5, 40°C); Brevibacillus reuszeri [Nandanwar 2013a]
- 15.9 µmol/min/mg (protein recovered from inclusion bodies); Pseudomonas sp. [Ohmachi 2004]
- 179 µmol/min/mg (Co2+, 536.91% relative activity of 8-hydroxyquinoline-5-sulfonic acid (HQSA) pretreated enzyme pretreated enzyme compared to activity of non 8-hydroxyquinoline-5-sulfonic acid (HQSA) treated enzyme without addition of any effectors, pH 7.5, 65°C); Geobacillus stearothermophilus [Pozo-Dengra 2010]
- 21.5 µmol/min/mg (at pH 7.5 and 42°C); Pseudomonas sp. [Ishikawa 1996]
- 221.4 µmol/min/mg (Co2+, 663.89% relative activity of non 8-hydroxyquinoline-5-sulfonic acid (HQSA) treated enzyme compared to activity without addition of any effectors, pH 7.5, 65°C); Geobacillus stearothermophilus [Pozo-Dengra 2010]
- 23.2 µmol/min/mg; Pseudomonas sp. [Ohmachi 2004]
- 23.2 µmol/min/mg (pH 9.0, 50°C, last purification step); Pseudomonas sp. ON4a [Martínez-Rodríguez 2010]
- 33.34 µmol/min/mg (activity of non 8-hydroxyquinoline-5-sulfonic acid (HQSA) treated enzyme, pH 7.5, 65°C); Geobacillus stearothermophilus [Pozo-Dengra 2010]
- 40.2 µmol/min/mg (120% relative activity of 8-hydroxyquinoline-5-sulfonic acid (HQSA) pretreated enzyme compared to activity of non 8-hydroxyquinoline-5-sulfonic acid (HQSA) treated enzyme, pH 7.5, 65°C); Geobacillus stearothermophilus [Pozo-Dengra 2010]
- 5 µmol/min/mg; Paenarthrobacter aurescens [Wilms 1999, Pietzsch 2000]
- 5.9 µmol/min/mg; Paenarthrobacter aurescens [Pietzsch 2000]
- 65.69 µmol/min/mg (Mn2+, 197% relative activity of 8-hydroxyquinoline-5-sulfonic acid (HQSA) pretreated enzyme compared to activity of non 8-hydroxyquinoline-5-sulfonic acid (HQSA) treated enzyme without addition of any effectors, pH 7.5, 65°C); Geobacillus stearothermophilus [Pozo-Dengra 2010]
- 95.67 µmol/min/mg (Mn2+, 286.93% relative activity of non 8-hydroxyquinoline-5-sulfonic acid (HQSA) treated enzyme compared to activity without addition of any effectors, pH 7.5, 65°C); Geobacillus stearothermophilus [Pozo-Dengra 2010]

Function:
- horseradish peroxidase (EC 1.11.1.7) and N-carbamoyl-L-amino acid amidohydrolase (L-N-carbamoylase, EC 3.5.1.87) are used as model proteins to investigate the effect of pegylationon enzyme activity and stability. Pegylation of enzymes, pegylation of L-N-carbamoylase with activated PEG2000, method evaluation, overview. Decline in activity for the pegylated L-N-carbamoylase. The modulation of enzyme activity and stability upon pegylation is generally mediated by the PEG domains in protecting active sites from freeradicals and/or in limiting the accessibility of substrates. Upon pegylation with lower molecular weight PEG the thermostability of HRP increases significantly. The enhancement in thermostability exhibited by PEG2000-HRP can thus be attributed to the stabilizing effect exhibited by the hydrophilic PEG domains of PEG-HRP conjugates in reducing aggregation of enzyme; Geobacillus kaustophilus [Hsieh 2015]
- metabolism (the enzyme is involved in the (N-carbamoyl-L-cysteine) pathway (L-NCC pathway) converting DL-2-amino-DELTA2-thiazoline-4-carboxylic acid to L-cysteine); Pseudomonas sp. [Duan 2012]

Variants:
- enzyme immobilization on solid matrix results in a great enhancement of the enzyme activity toward N-formyl-tryptophan, the reaction can be repeated for several cycles, method optimization, overview; Geobacillus stearothermophilus [Soriano-Maldonado 2015]
- immobilization of the enzyme by covalent coupling to a solid support material including additional cross-linking with polyaldehyde-dextran, method development, overview. Temperature and pH optima of immobilized enzyme are increased by 10°C and 0.5 unit, respectively. The enzyme is significantly stabilized, it is recycled nine times with about 100% conversion efficiency when batch experiments are carried out at 35°C, pH 7.5, for the 180 min cycle; Brevibacillus reuszeri [Nandanwar 2013b]
- E132D (SmLcar mutant); Sinorhizobium meliloti [Martinez-Rodriguez 2006]
- E132H (SmLcar mutant); Sinorhizobium meliloti [Martinez-Rodriguez 2006]
- E132Q (SmLcar mutant); Sinorhizobium meliloti [Martinez-Rodriguez 2006]
- H230A (SmLcar mutant); Sinorhizobium meliloti [Martinez-Rodriguez 2006]
- N279A (SmLcar mutant); Sinorhizobium meliloti [Martinez-Rodriguez 2006]
- R292I (SmLcar mutant); Sinorhizobium meliloti [Martinez-Rodriguez 2006]
- R292M (SmLcar mutant); Sinorhizobium meliloti [Martinez-Rodriguez 2006]

Subunits:
- x * 48000, recombinant enzyme, SDS-PAGE; Pseudomonas sp. [Duan 2012]
- dimer (2 * 44000, SDS-PAGE); Paenarthrobacter aurescens [Wilms 1999]
- dimer (2 * 45000, SDS-PAGE); Geobacillus stearothermophilus [Martinez-Rodriguez 2008]
- dimer (2 * 45000, recombinant enzyme expressed in Escherichia coli, SDS-PAGE); Pseudomonas sp. [Ishikawa 1996]
- dimer (2 * 65000, SDS-PAGE); Achromobacter xylosoxidans [Ogawa 1995]
- homodimer; Sinorhizobium meliloti [Martinez-Rodriguez 2005]
- homotrimer; Brevibacillus reuszeri [Nandanwar 2013b]
- homotrimer (3 * 44300, SDS-PAGE); Brevibacillus reuszeri [Nandanwar 2013a]
- tetramer; Pseudomonas sp. [Ohmachi 2004]
- tetramer (4 * 45000, gel filtration on Sephacryl S-300 and SDS-polyacrylamide gel electrophoresis); Pseudomonas sp. ON4a [Martínez-Rodríguez 2010]

Molecular weight:
- 109000 Da (recombinant enzyme expressed in E. coli, gel filtration); Pseudomonas sp. [Ishikawa 1996]
- 132000 Da (gel filtration); Brevibacillus reuszeri [Nandanwar 2013a]
- 134000 Da (gel filtration); Achromobacter xylosoxidans [Ogawa 1995]
- 170000 Da (Sephacryl S-300 gel filtration, indicating that the enzyme seems to be a tetramer consisting of identical subunits); Pseudomonas sp. ON4a [Martínez-Rodríguez 2010]
- 170000 Da (native enzyme, tetramer, estimated by Sephacryl S-300 gel filtration); Pseudomonas sp. [Ohmachi 2004]
- 42000 Da (SDS-PAGE); Sinorhizobium meliloti [Martinez-Rodriguez 2005]
- 44000 Da (2 * 44000, SDS-PAGE); Paenarthrobacter aurescens [Wilms 1999]
- 44000 Da (SDS-PAGE); Siminovitchia fordii [Mei 2009]
- 44000 Da (SDS-PAGE, very similar to that deduced from its amino acid sequence (about 45 kDa)); Geobacillus stearothermophilus [Martinez-Rodriguez 2008]
- 44000 SDS-PAGE; Geobacillus kaustophilus [Yen 2010]
- 44300 Da (3 * 44300, SDS-PAGE); Brevibacillus reuszeri [Nandanwar 2013a]
- 44860 Da (molecular mass deduced from the amino acid sequence); Sinorhizobium meliloti [Martinez-Rodriguez 2005]
- 45000 Da (2 * 45000, SDS-PAGE); Geobacillus stearothermophilus [Martinez-Rodriguez 2008]
- 45000 Da (2 * 45000, recombinant enzyme expressed in Escherichia coli, SDS-PAGE); Pseudomonas sp. [Ishikawa 1996]
- 45000 Da (4 * 45000, gel filtration on Sephacryl S-300 and SDS-polyacrylamide gel electrophoresis); Pseudomonas sp. ON4a [Martínez-Rodríguez 2010]
- 45000 Da (monomer, 12,5% SDS-PAGE); Pseudomonas sp. [Ohmachi 2004]
- 47350 Da (calculated from sequence); Pseudomonas sp. ON4a [Martínez-Rodríguez 2010]
- 48000 Da (x * 48000, recombinant enzyme, SDS-PAGE); Pseudomonas sp. [Duan 2012]
- 65000 Da (2 * 65000, SDS-PAGE); Achromobacter xylosoxidans [Ogawa 1995]
- 90000 Da (gel filtration); Sinorhizobium meliloti [Martinez-Rodriguez 2006, Martinez-Rodriguez 2005]
- 90000 Da (gel filtration, SECHPLC of purified BsLcar); Geobacillus stearothermophilus [Martinez-Rodriguez 2008]
- 93000 Da (gel filtration); Paenarthrobacter aurescens [Wilms 1999]

pH optimum:
- 7.5; Pseudomonas sp. [Ishikawa 1996]
- 7.5 (maximal activity for hydrolysis of N-acetyl and N-formyl-amino acids and N-carbamoyl-amino acids, in sodium phosphate, 100 mM); Geobacillus stearothermophilus [Pozo-Dengra 2010]
- 8; Geobacillus stearothermophilus [Ishikawa 1994]
- 8 (activity assay); Sinorhizobium meliloti [Martinez-Rodriguez 2005]
- 8 (assay at); Geobacillus stearothermophilus [Soriano-Maldonado 2015]
- 8 (biocatalyst system for both N-formyl- and N-carbamoyl-amino acid substrates); Geobacillus stearothermophilus [Soriano-Maldonado 2014]
- 8 (kinetic assay); Sinorhizobium meliloti [Martinez-Rodriguez 2006]
- 8 (recombinant enzyme); Pseudomonas sp. [Duan 2012]
- 8-8.3 (N-carbamoyl-L-valine hydrolysis); Achromobacter xylosoxidans [Ogawa 1995]
- 8-9; Paenarthrobacter aurescens [Wilms 1999]
- 8.5; Brevibacillus reuszeri [Nandanwar 2013a]
- 8.5 (free enzyme); Brevibacillus reuszeri [Nandanwar 2013b]
- 9; Pseudomonas sp. ON4a [Martínez-Rodríguez 2010]
- 9 (activity assay); Pseudomonas sp. [Ohmachi 2004]

pH range:
- 5.5-9; Pseudomonas sp. [Ishikawa 1996]
- 5.5-9 (activity range, profile overview); Brevibacillus reuszeri [Nandanwar 2013a]
- 6-11; Sinorhizobium meliloti [Martinez-Rodriguez 2005]
- 7-11 (enzyme activity significantly decreases below, enzyme is highly active up to pH 11.0); Paenarthrobacter aurescens [Wilms 1999]
- 7-9.5; Pseudomonas sp. ON4a [Martínez-Rodríguez 2010]

Temperature optimum:
- 35 °C; Achromobacter xylosoxidans [Ogawa 1995]
- 35 °C (recombinant enzyme); Pseudomonas sp. [Duan 2012]
- 40 50 immobilized enzyme; Geobacillus kaustophilus [Yen 2010]
- 40 free enzyme; Geobacillus kaustophilus [Yen 2010]
- 40 °C; Pseudomonas sp. [Ishikawa 1996]
- 40 °C (kinetic assay); Sinorhizobium meliloti [Martinez-Rodriguez 2006]
- 45 °C (assay at); Siminovitchia fordii, Geobacillus stearothermophilus [Mei 2009, Soriano-Maldonado 2015]
- 45-70 °C (biocatalyst system, optimum temperature ranges are 45-55°C for N-formyl-amino acids and 55-70°C for N-carbamoyl-derivatives); Geobacillus stearothermophilus [Soriano-Maldonado 2014]
- 50 assay at; Geobacillus kaustophilus [Yen 2010]
- 50 °C; Paenarthrobacter aurescens, Pseudomonas sp. ON4a, Brevibacillus reuszeri [Wilms 1999, Martínez-Rodríguez 2010, Nandanwar 2013a]
- 50 °C (activity assay); Pseudomonas sp. [Ohmachi 2004]
- 50 °C (free enzyme); Brevibacillus reuszeri [Nandanwar 2013b]
- 60 °C (activity assay); Sinorhizobium meliloti [Martinez-Rodriguez 2005]
- 60-70 °C; Geobacillus stearothermophilus [Ishikawa 1994]
- 65 °C (maximal activity for hydrolysis of N-acetyl and N-formyl-amino acids and N-carbamoyl-amino acids); Geobacillus stearothermophilus [Pozo-Dengra 2010]

Temperature range:
- 20-75 °C (activity range, profile overview); Brevibacillus reuszeri [Nandanwar 2013a]
- 25-50 °C; Pseudomonas sp. [Ishikawa 1996]
- 30-70 °C; Sinorhizobium meliloti [Martinez-Rodriguez 2005]
- 40-70 °C (activity range); Geobacillus stearothermophilus [Soriano-Maldonado 2015]

pI:
- 5.45 (isoelectric focusing); Brevibacillus reuszeri [Nandanwar 2013a]

pH stability:
- 6-9.5 (80% of initial activity after 30 min and 30°C); Achromobacter xylosoxidans [Ogawa 1995]
- 8 (45°C, the bienzymatic system retains almost total operability after 24 h of incubation at pH 8.0, overview); Geobacillus stearothermophilus [Soriano-Maldonado 2014]
- the immobilized enzyme exhibits higher pH stability than the free enzyme; Geobacillus kaustophilus [Yen 2010]

Thermal stability:
- 25 °C (activity is lost after 60 min at 25°C); Pseudomonas sp. [Ishikawa 1996]
- 25-55 °C (no loss of activity after 6 d at 37°C, 50% loss of activity after 2 h at 50°C); Paenarthrobacter aurescens [Wilms 1999]
- 30-35 °C (no loss of activity after 30 min at pH 7.4, 30% activity lost after 30 min at 35°C); Achromobacter xylosoxidans [Ogawa 1995]
- 30-70 °C (immobilized enzyme, in 100 mM borate-HCl, pH 8.0, 18 h, conversion rates decrease at temperatures over 55°C and are lost completely at over 70°C, for the immobilized enzyme system in production of optically pure L-amino acids, overview); Geobacillus stearothermophilus [Soriano-Maldonado 2015]
- 45 °C (pH 8.0, the bienzymatic system retains almost total operability after 24 h of incubation at 45°C, overview); Geobacillus stearothermophilus [Soriano-Maldonado 2014]
- 50 °C (purified enzyme, 60 min, about 86% activity remaining, half-life is 180 min); Brevibacillus reuszeri [Nandanwar 2013a]
- 60 °C (the immobilized enzyme retains about 93% activity after 60 min, at pH 7.5, whereas the free enzyme loses about 50% activity); Brevibacillus reuszeri [Nandanwar 2013b]
- 65-70 °C (thermal stability studies performed on BsLcar show that maximum activity gradually decreases at temperatures over 65°C for 60 min, with 60% activity remaining after incubation at 70°C for 60 min); Geobacillus stearothermophilus [Pozo-Dengra 2010]

Stability:
- the hydrolysis acitvity of the immobilized L-N-carbamoylase drops by 40% after 14 cycles; Geobacillus kaustophilus [Yen 2010]

Storage:
- 4°C, the immobilized enzyme retaines approximately 50% of its activity after 5 months, while the free enzyme loses the complete enzyme activity with a half-life of 12 days; Brevibacillus reuszeri [Nandanwar 2013b]

Crystal structure:
- hanging-drop vapour diffusion. X-ray data are collected to a resolution of 2.75 A. The crystals belong to space group P21212, with unit-cell parameters a = 103.2, b = 211.7, c = 43.1 A and two subunits in the asymmetric unit; Geobacillus stearothermophilus [Martinez-Rodriguez 2008]

Cloning:
- Asp6 and His6-tagged enzyme, expression in Escherichia coli; Paenarthrobacter aurescens [Pietzsch 2000]
- expressed in Escherichia coli; Pseudomonas sp. ON4a, Geobacillus kaustophilus [Martínez-Rodríguez 2010, Yen 2010]
- expressed in Escherichia coli BL21; Geobacillus stearothermophilus, Siminovitchia fordii [Martinez-Rodriguez 2008, Pozo-Dengra 2010, Mei 2009]
- expression in Escherichia coli; Pseudomonas sp., Paenarthrobacter aurescens, Geobacillus kaustophilus [Ishikawa 1996, Wilms 1999, Kao 2008]
- gene atcC, organized in the L-cysteine synthesis gene cluster, DNA and amino acid sequence determination and analysis, recombinant expression in Escherichia coli; Pseudomonas sp. [Duan 2012]
- gene Bslcar, recombinant expression; Geobacillus stearothermophilus [Soriano-Maldonado 2015]
- gene Bslcar, recombinant overexpression in Escherichia coli strain BL21 using the pJAVI80Rha plasmid; Geobacillus stearothermophilus [Soriano-Maldonado 2014]
- gene lnc, recombinant expression of His-tagged enzyme in Escherichia coli; Geobacillus kaustophilus [Hsieh 2015]
- genomic library screening, DNA and amino acid sequence determination and analysis, genotyping and phylogenetic analysis; Brevibacillus reuszeri [Wang 2015]
- L-N-carbamoylase gene of Sinorhizobium meliloti was cloned into the pBluescipt II SK (+) vector for expression in Escherichia coli; Sinorhizobium meliloti [Martinez-Rodriguez 2006]
- NCC amidohydrolase gene is cloned into DH5alpha and pet15b vectors for protein expression in Escherichia coli; Pseudomonas sp. [Ohmachi 2004]
- the L-N-carbamoylase gene is amplified by PCR and cloned into the pBSK vector for expression of the protein in Escherichia coli BL21(DE3) cells; Sinorhizobium meliloti [Martinez-Rodriguez 2005]

References:
[Ishikawa 1994] Ishikawa, T.; Mukohara, Y.; Watabe, K.; Kobayashi, S.; Nakamura, H. Microbial conversion of DL-5-substituted hydantoins to the corresponding L-amino acids by Bacillus stearothermophilus NS1122A (1994), Biosci. Biotechnol. Biochem., 58, 265-270.
[Ogawa 1995] Ogawa, J.; Miyake, H.; Shimizu, S. Purification and characterization of N-carbamoyl-L-amino acid amidohydrolase with broad substrate specificity from Alcaligenes xylosoxidans (1995), Appl. Microbiol. Biotechnol., 43, 1039-1043.
[Ishikawa 1996] Ishikawa, T.; Watabe, K.; Mukohara, Y.; Nakamura, H. N-carbamyl-L-amino acid amidohydrolase of Pseudomonas sp. strain NS671: purification and some properties of the enzyme expressed in Escherichia coli (1996), Biosci. Biotechnol. Biochem., 60, 612-615.
[Wilms 1999] Wilms, B.; Wiese, A.; Syldatk, C.; Mattes, R.; Altenbuchner, J.; Pietzsch, M. Cloning, nucleotide sequence and expression of a new L-N-carbamoylase gene from Arthrobacter aurescens DSM 3747 in E. coli (1999), J. Biotechnol., 68, 101-113.
[Pietzsch 2000] Pietzsch, M.; Wiese, a.; Ragnitz, K.; wilms, B.; Altenbuchner, J.; Mattes, R.; Syldatk, C. Purification of recombinant hydantoinase and L-N-carbamoylase from Arthrobacter aurescens expressed in Escherichia coli: comparison of wild-type and genetically modified proteins (2000), J. Chromatogr., 737, 179-186.
[Hartley 2001] Hartley, C.J.; Manford, F.; Burton, S.G.; Dorrington, R.A. Over-production of hydantoinase and N-carbamoylamino acid amidohydrolase enzymes by regulatory mutants of Agrobacterium tumefaciens (2001), Appl. Microbiol. Biotechnol., 57, 43-49.
[Ohmachi 2004] Ohmachi, T.; Narita, M.; Kawata, M.; Bizen, A.; Tamura, Y.; Asada, Y. A novel N-carbamoyl-L-amino acid amidohydrolase of Pseudomonas sp. strain ON-4a: purification and characterization of N-carbamoyl-L-cysteine amidohydrolase expressed in Escherichia coli (2004), Appl. Microbiol. Biotechnol., 65, 686-693.
[Martinez-Rodriguez 2006] Martinez-Rodriguez, S.; Andujar-Sanchez, M.; Clemente Jimenez, J.M.; Jara-Perez, V.; Rodriguez-Vico, F.; Las Heras-Vazquez, F.J. Thermodynamic and mutational studies of l-N-carbamoylase from Sinorhizobium meliloti CECT 4114 catalytic centre (2006), Biochimie, 88, 837-847.
[Martinez-Rodriguez 2005] Martinez-Rodriguez, S.; Clemente-Jimenez, J.M.; Rodriguez-Vico, F.; Las Heras-Vazquez, F.J. Molecular cloning and biochemical characterization of L-N-carbamoylase from Sinorhizobium meliloti CECT4114 (2005), J. Mol. Microbiol. Biotechnol., 9, 16-25.
[Kao 2008] Kao, C.H.; Lo, H.H.; Hsu, S.K.; Hsu, W.H. A novel hydantoinase process using recombinant Escherichia coli cells with dihydropyrimidinase and L-N-carbamoylase activities as biocatalyst for the production of L-homophenylalanine (2008), J. Biotechnol., 134, 231-239.
[Martinez-Rodriguez 2008] Martinez-Rodriguez, S.; Garcia-Pino, A.; Las Heras-Vazquez, F.J.; Clemente-Jimenez, J.M.; Rodriguez-Vico, F.; Loris, R.; Garcia-Ruiz, J.M.; Gavira, J.A. Crystallization and preliminary crystallographic studies of the recombinant L-N-carbamoylase from Geobacillus stearothermophilus CECT43 (2008), Acta Crystallogr. Sect. F, 64, 1135-1138.
[Martínez-Rodríguez 2010] Martínez-Rodríguez, S.; Martínez-Gómez, A.I.; Rodríguez-Vico, F.; Clemente-Jiménez, J.M.; Las Heras-Vázquez, F.J. Carbamoylases: characteristics and applications in biotechnological processes (2010), Appl. Microbiol. Biotechnol., 85, 441-458.
[Pozo-Dengra 2010] Pozo-Dengra, J.; Martinez-Gomez, A.I.; Martinez-Rodriguez, S.; Clemente-Jimenez, J.M.; Rodriguez-Vico, F.; Las Heras-Vazquez, F.J. Evaluation of substrate promiscuity of an L-carbamoyl amino acid amidohydrolase from Geobacillus stearothermophilus CECT43 (2010), Biotechnol. Prog., 26, 954-959.
[Mei 2009] Mei, Y.Z.; Wan, Y.M.; He, B.F.; Ying, H.J.; Ouyang, P.K. New gene cluster from the thermophile Bacillus fordii MH602 in the conversion of DL-5-substituted hydantoins to L-amino acids (2009), J. Microbiol. Biotechnol., 19, 1497-1505.
[Yen 2010] Yen, M.; Hsu, W.; Lin, S. Synthesis of L-homophenylalanine with immobilized enzymes (2010), Process Biochem., 45, 667-674.
[Soriano-Maldonado 2015] Soriano-Maldonado, P.; Las Heras-Vazquez, F.J.; Clemente-Jimenez, J.M.; Rodriguez-Vico, F.; Martinez-Rodriguez, S. Enzymatic dynamic kinetic resolution of racemic N-formyl- and N-carbamoyl-amino acids using immobilized L-N-carbamoylase and N-succinyl-amino acid racemase (2015), Appl. Microbiol. Biotechnol., 99, 283-291.
[Nandanwar 2013a] Nandanwar, H.S.; Vohra, R.M.; Hoondal, G.S. Trimeric l-N-carbamoylase from newly isolated Brevibacillus reuszeri HSN1: a potential biocatalyst for production of l-?-amino acids (2013), Biotechnol. Appl. Biochem., 60, 219-230.
[Nandanwar 2013b] Nandanwar, H.; Vohra, R.; Hoondal, G. Enhanced stability of newly isolated trimeric L-methionine-N-carbamoylase from Brevibacillus reuszeri HSN1 by covalent immobilization (2013), Biotechnol. Appl. Biochem., 60, 305-315.
[Duan 2012] Duan, J.; Zhang, Q.; Zhao, H.; Du, J.; Bai, F.; Bai, G. Cloning, expression, characterization and application of atcA, atcB and atcC from Pseudomonas sp. for the production of L-cysteine (2012), Biotechnol. Lett., 34, 1101-1106.
[Soriano-Maldonado 2014] Soriano-Maldonado, P.; Rodriguez-Alonso, M.; Hernandez-Cervantes, C.; Rodriguez-Garcia, I.; Clemente-Jimenez, J.; Rodriguez-Vico, F.; Martinez-Rodriguez, S.; Las Heras-Vazquez, F. Amidohydrolase process: expanding the use of L-N-carbamoylase/N-succinyl-amino acid racemase tandem for the production of different optically pure L-amino acids (2014), Process Biochem., 49, 1281-1287.
[Wang 2015] Wang, J.P.; Liu, B.; Liu, G.H.; Chen, D.J.; Ge, C.B.; Chen, Z.; Che, J.M. Genome sequence of Brevibacillus reuszeri NRRL NRS-1206T, an L-N-carbamoylase-producing Bacillus-like bacterium (2015), Genome Announc., 3, e01063-15 .
[Hsieh 2015] Hsieh, Y.; Lin, S. Effect of PEGylation on the activity and stability of horseradish peroxidase and L-N-carbamoylase in aqueous phases (2015), Process Biochem., 50, 1372-1378 .